Organism: Homo sapiens
Source: CORUM
Cell line: primary skin fibroblasts; muscle mitochondria from patients
Purification: far western blotting; blue native page
Reference: PMID 12941961

Subunits (5):
- NDUFS2 (NADH:ubiquinone oxidoreductase core subunit S2): NADH dehydrogenase [ubiquinone] iron-sulfur protein 2, mitochondrial
- NDUFS3 (NADH:ubiquinone oxidoreductase core subunit S3): NADH dehydrogenase [ubiquinone] iron-sulfur protein 3, mitochondrial
- NDUFA2 (NADH:ubiquinone oxidoreductase subunit A2): NADH dehydrogenase [ubiquinone] 1 alpha subcomplex subunit 2
- NDUFA9 (NADH:ubiquinone oxidoreductase subunit A9): NADH dehydrogenase [ubiquinone] 1 alpha subcomplex subunit 9, mitochondrial
- MT-ND1 (mitochondrially encoded NADH dehydrogenase 1): NADH-ubiquinone oxidoreductase chain 1

Complex: Respiratory chain complex I (intermediate V/380kD and VI/480kD), mitochondrial
Complex I is the first multiprotein complex of the OXPHOS system and participates in the formation of a proton gradient across the inner mitochondrial membrane coupled to transfer of electrons from NADH to ubiquinone.Intermediate V and VI show the same components (therefore annotated as one entry only) but different molecular weights.
Synonyms: NADH:ubiquinone oxidoreductase (EC 1.6.5.3) subcomplex V and VI
Functions: mitochondrial inner membrane; oxidative phosphorylation; aerobic respiration; respiratory electron transport chain; protein-containing complex assembly; proton transmembrane transport
